Regulated operon: yoaG
Organism: Bacillus subtilis 168
Source: DBTBS 4.1

Genes
Genes Synonyms Direction Genome position Function COG ID
yoaG
- 2028175..2028579

 

Operon evidence: downstream gene is on the opposite strand
Reference: Cao M, et al. (2002)

Promoters

Binding factor Regulation Location Absolute position Binding seq.(cis-element) Experimental evidence
SigW Promoter ND 2028669..2028707 ATTTTTGAAACCTTTTATTAGCGCATTGCGTATAGCACG Cao M, et al. (2002): ROMA AR RG
Cao M, et al. (2002): AR

Terminator

Terminator sequence Absolute position Position from stop codon Free energy [kcal/mol] Downstream of
AAACAGAGGAGAGCGTGACAATGAATCTCGCTCTCCTCAGATTTGTTTTATTCACC
     >>>>>>>>>>>>>       <<<<<<<<<<<<<
2027812..2027844
331..363
-23.4
yoaG
